Tyrosine metabolism in an unnamed organism
Subsystem of Jerby2010_Liver_Metabolism (BioModels MODEL1009150002), a genome-scale metabolic model of an unnamed organism. It holds 41 reactions and 55 genes.

1. 3-Methoxy-4-hydroxyphenylglycolaldehyde:NADP+ oxidoreductase (3MOX4HOXPGALDOX(NADP_RPAREN)
   3-Methoxy-4-hydroxyphenylglycolaldehyde + H2O + NADP+ <-> 3-Methoxy-4-hydroxymandelate + 2 H+ + NADPH  (cytoplasm)
   Genes: (222.1) or (220.1) or (221.1) or (218.1)

2. Tyrosine:dopa oxidase (TYRDOPO), EC 1.14.18.1
   O2 + 2 L-Tyrosine -> 2 3,4-Dihydroxy-L-phenylalanine  (cytoplasm)
   Genes: 7299.1

3. Tyrosine:dopa oxidase (dopaquinone producing 2) (TYRDOPO3), EC 1.14.18.1
   2 3,4-Dihydroxy-L-phenylalanine + O2 -> 2 Dopaquinone + 2 H2O  (cytoplasm)
   Genes: 7299.1

4. Dopaquinone isomerase 1 (DOPAQNISO1)
   Dopaquinone <-> 2-Carboxy-2,3-dihydro-5,6-dihydroxyindole + H+  (cytoplasm)

5. L-dopachrome isomerase 1 (DOPACHRMISO)
   2 2-Carboxy-2,3-dihydro-5,6-dihydroxyindole + O2 -> 2 L-Dopachrome + 2 H2O  (cytoplasm)
   Genes: 7299.1

6. Dopachrome tautomerase (DCT), EC 5.3.3.12
   L-Dopachrome <-> 5,6-Dihydroxyindole-2-carboxylate  (cytoplasm)
   Genes: 1638.1

7. Tyrosinase (TYRASE)
   5,6-Dihydroxyindole-2-carboxylate -> Melanin  (cytoplasm)
   Genes: 7306.1

8. 3-Hydroxy-L-tyrosine carboxy-lyase (3HLYTCL), EC 4.1.1.28
   3,4-Dihydroxy-L-phenylalanine + H+ -> CO2 + Dopamine  (cytoplasm)
   Genes: 1644.1

9. Dopamine Sulfotransferase (DOPASULT), EC 2.8.2.1
   Dopamine + 3'-Phosphoadenylyl sulfate -> Dopamine 3-O-sulfate + H+ + Adenosine 3',5'-bisphosphate  (cytoplasm)
   Genes: (6799.1) or (6817.3) or (6799.2) or (6818.2) or (6817.2) or (6818.1) or (6817.1) or (6817.4) or (6818.3) or (6817.5)

10. dopamine beta-monooxygenase (DOPABMO), EC 1.14.17.1
   L-Ascorbate + Dopamine + O2 -> Dehydroascorbate + H2O + Norepinephrine  (cytoplasm)
   Genes: (26002.1) or (1621.1)

11. Norepinephrine Sulfotransferase (NRPPHRSULT)
   Norepinephrine + 3'-Phosphoadenylyl sulfate -> H+ + Sulfate derivative of norepinephrine + Adenosine 3',5'-bisphosphate  (cytoplasm)
   Genes: (6818.1) or (6818.3) or (6818.2)

12. noradrenaline N-methyltransferase (NORANMT), EC 2.1.1.28
   S-Adenosyl-L-methionine + Norepinephrine -> Adrenaline + S-Adenosyl-L-homocysteine + H+  (cytoplasm)
   Genes: 5409.1

13. 4-[(1R)-1-Hydroxy-2-(methylamino)ethyl]-1,2-benzenediol:oxygen oxidoreductase(deaminating)(flavin-containing) (41R1H2MAE12BOOX), EC 1.4.3.4
   Adrenaline + H2O + O2 -> 3,4-Dihydroxymandelaldehyde + Hydrogen peroxide + Methylamine  (cytoplasm)
   Genes: (4128.1) or (4129.1)

14. 3,4-Dihydroxymandelaldehyde:NAD+ oxidoreductase (34DHXMANDACOX), EC 1.2.1.5
   3,4-Dihydroxymandelaldehyde + H2O + NAD+ -> 3,4-Dihydroxymandelate + 2 H+ + NADH  (cytoplasm)
   Genes: (221.1) or (218.1) or (220.1)

15. 3,4-Dihydroxymandelaldehyde:NADP+ oxidoreductase (34DHXMANDACOX(NADP_RPAREN)
   3,4-Dihydroxymandelaldehyde + H2O + NADP+ <-> 3,4-Dihydroxymandelate + 2 H+ + NADPH  (cytoplasm)
   Genes: (221.1) or (222.1)

16. 3,4-Dihydroxyphenylethyleneglycol:NAD+ oxidoreductase (34DHOXPEGOX), EC 1.1.1.1
   3,4-Dihydroxymandelaldehyde + H+ + NADH <-> 3,4-Dihydroxyphenylethyleneglycol + NAD+  (cytoplasm)
   Genes: (130.1) or (127.1) or (125.1 and 124.1) or (131.1) or (126.1 and 124.1) or (128.1) or (137872.1) or (125.1 and 126.1)

17. Methylamine oxidase (MAOX), EC 1.4.3.21, 1.4.3.6
   H2O + Methylamine + O2 -> Formaldehyde + Hydrogen peroxide + Ammonium  (cytoplasm)
   Genes: (8639.1) or (26.1) or (314.2) or (314.1)

18. formaldehyde dehydrogenase (FALDH), EC 1.1.1.284, 1.2.1.1
   Formaldehyde + Reduced glutathione + NAD+ <-> S-Formylglutathione + H+ + NADH  (cytoplasm)
   Genes: 128.1

19. S-Formylglutathione hydralase (SFGTH)
   S-Formylglutathione + H2O <-> Formate + Reduced glutathione + H+  (cytoplasm)
   Genes: 2098.1

20. S-Adenosyl-L-methionine:catechol O-methyltransferase (SALMCOM2), EC 2.1.1.6
   Adrenaline + S-Adenosyl-L-methionine -> S-Adenosyl-L-homocysteine + H+ + Metanephrine  (cytoplasm)
   Genes: 118881.1

21. 4-[(1R)-2-Amino-1-hydroxyethyl]-1,2-benzenediol:oxygen oxidoreductase(deaminating)(flavin-containing) (41R2A1H12BOOX), EC 1.4.3.4
   H2O + Norepinephrine + O2 -> 3,4-Dihydroxymandelaldehyde + Hydrogen peroxide + Ammonium  (cytoplasm)
   Genes: (4128.1) or (4129.1)

22. tyrosine transaminase (TYRTA), EC 2.6.1.1, 2.6.1.5, 2.6.1.57
   2-Oxoglutarate + L-Tyrosine <-> 3-(4-Hydroxyphenyl)pyruvate + L-Glutamate  (cytoplasm)
   Genes: 2805.1

23. 4-Hydroxyphenylpyruvate:oxygen oxidoreductase (34HPPOR), EC 1.13.11.27
   3-(4-Hydroxyphenyl)pyruvate + O2 -> CO2 + Homogentisate  (cytoplasm)
   Genes: 3242.1

24. Homogentisate:oxygen 1,2-oxidoreductase (decyclizing) (HGNTOR), EC 1.13.11.5
   Homogentisate + O2 -> 4-Maleylacetoacetate + H+  (cytoplasm)
   Genes: 3081.1

25. maleylacetoacetate isomerase (MACACI), EC 5.2.1.2
   4-Maleylacetoacetate -> 4-Fumarylacetoacetate  (cytoplasm)
   Genes: (2954.1) or (2954.3) or (2954.2)

26. fumarylacetoacetase (FUMAC), EC 3.7.1.2
   4-Fumarylacetoacetate + H2O -> Acetoacetate + Fumarate + H+  (cytoplasm)
   Genes: 2184.1

27. tyrosine 3-monooxygenase (TYR3MO2)
   O2 + Tetrahydrobiopterin + L-Tyrosine -> 3,4-Dihydroxy-L-phenylalanine + Tetrahydrobiopterin-4a-carbinolamine  (cytoplasm)
   Genes: (7054.1) or (7054.3) or (7054.2)

28. Hydrogen peroxide synthesis (NADPH dependent) (H2O2syn), EC 1.6.3.1
   H+ + NADPH + O2 -> Hydrogen peroxide + NADP+  (cytoplasm)
   Genes: (53905.1) or (50506.1) or (53905.2)

29. 3-Methoxy-4-hydroxyphenylglycolaldehyde:NAD+ oxidoreductase (3MOX4HOXPGALDOX), EC 1.2.1.5
   3-Methoxy-4-hydroxyphenylglycolaldehyde + H2O + NAD+ -> 3-Methoxy-4-hydroxymandelate + 2 H+ + NADH  (cytoplasm)
   Genes: (222.1) or (220.1) or (221.1) or (218.1)

30. 3,4-Dihydroxyphenylacetaldehyde:NAD+ oxidoreductase (34DHPLACOX)
   3,4-Dihydroxyphenylacetaldehyde + H2O + NAD+ -> 3,4-Dihydroxyphenylacetate + 2 H+ + NADH  (cytoplasm)
   Genes: (218.1) or (222.1) or (220.1) or (221.1)

31. 3,4-Dihydroxyphenylacetaldehyde:NADP+ oxidoreductase (34DHPLACOX(NADP_RPAREN)
   3,4-Dihydroxyphenylacetaldehyde + H2O + NADP+ <-> 3,4-Dihydroxyphenylacetate + 2 H+ + NADPH  (cytoplasm)
   Genes: (222.1) or (221.1) or (218.1)

32. L-Tyrosine carboxy-lyase (TYRCBOX), EC 4.1.1.25, 4.1.1.28
   H+ + L-Tyrosine -> CO2 + Tyramine  (cytoplasm)
   Genes: 1644.1

33. Tyramine Sulfotransferase (TYMSULT)
   3'-Phosphoadenylyl sulfate + Tyramine -> H+ + Adenosine 3',5'-bisphosphate + Tyramine O-sulfate  (cytoplasm)
   Genes: (6818.3) or (6818.1) or (6817.4) or (6817.1) or (6817.3) or (6818.2) or (6817.2) or (6817.5)

34. Tyramine:oxygen oxidoreductase(deaminating)(flavin-containing) (cytosol) (TYROXDAc), EC 1.4.3.21, 1.4.3.22, 1.4.3.4
   H2O + O2 + Tyramine -> 4-Hydroxyphenylacetaldehyde + Hydrogen peroxide + Ammonium  (cytoplasm)
   Genes: (4128.1) or (4129.1)

35. 4-Hydroxyphenylacetaldehyde:NADP+ oxidoreductase (4HOXPACDOX(NADP_RPAREN)
   4-Hydroxyphenylacetaldehyde + H2O + NADP+ <-> 4-Hydroxyphenylacetate + 2 H+ + NADPH  (cytoplasm)
   Genes: (222.1) or (220.1) or (221.1) or (218.1)

36. thyroid peroxidase (THYPX), EC 1.11.1.8
   Hydrogen peroxide + 2 H+ + 2 Iodide -> 2 H2O + Iodine  (cytoplasm)
   Genes: (7173.4) or (7173.1) or (7173.3) or (7173.2) or (7173.5)

37. Iodide:hydrogen-peroxide oxidoreductase 2 (IDHPOXOX2b), EC 1.11.1.8
   3-Iodo-L-tyrosine + Iodine -> 3,5-Diiodo-L-tyrosine + H+ + Iodide  (cytoplasm)
   Genes: (7173.4) or (7173.1) or (7173.3) or (7173.2) or (7173.5)

38. Iodide:hydrogen-peroxide oxidoreductase 3 (IDHPOXOX3), EC 1.11.1.8
   3,5-Diiodo-L-tyrosine + 3-Iodo-L-tyrosine + Hydrogen peroxide -> 2-Aminoacrylate + 2 H2O + Triiodothyronine  (cytoplasm)
   Genes: (7173.4) or (7173.1) or (7173.3) or (7173.2) or (7173.5)

39. Triiodothyronine Sulfotransferase (TRIODTHYSULT), EC 2.8.2.1
   3'-Phosphoadenylyl sulfate + Triiodothyronine -> H+ + Adenosine 3',5'-bisphosphate + Triiodothyronine sulfate  (cytoplasm)
   Genes: (6817.4) or (6817.1) or (6817.3) or (6817.2) or (6817.5)

40. Iodide:hydrogen-peroxide oxidoreductase 4 (IDHPOXOX4), EC 1.11.1.8
   2 3,5-Diiodo-L-tyrosine + Hydrogen peroxide -> 2-Aminoacrylate + 2 H2O + L-Thyroxine  (cytoplasm)
   Genes: (7173.4) or (7173.1) or (7173.3) or (7173.2) or (7173.5)

41. Iodide:hydrogen-peroxide oxidoreductase (IDHPOXOXb), EC 1.11.1.8
   Iodine + L-Tyrosine -> 3-Iodo-L-tyrosine + H+ + Iodide  (cytoplasm)
   Genes: (7173.4) or (7173.1) or (7173.3) or (7173.2) or (7173.5)